EC 2.4.1.247: beta-D-galactosyl-(1->4)-L-rhamnose phosphorylase

Other names: D-galactosyl-beta1->4-L-rhamnose phosphorylase; GalRhaP
Class: Transferases (EC 2.-.-.-) > Glycosyltransferases (EC 2.4.-.-) > Hexosyltransferases (EC 2.4.1.-)
Reaction catalysed:
- beta-D-galactosyl-(1->4)-L-rhamnose + phosphate = alpha-D-galactose 1-phosphate + L-rhamnopyranose
Rhea reactions: beta-D-galactosyl-(1->4)-L-rhamnose + phosphate = alpha-D-galactose 1-phosphate + L-rhamnopyranose (RHEA:26474)
Comments:
- The enzyme from Clostridium phytofermentans is also active toward toward beta-D-galactosyl derivatives of L-mannose, L-lyxose, D-glucose, 2-deoxy-D-glucose, and D-galactose in this order.
- Differs from 1,3-beta-galactosyl-N-acetylhexosamine phosphorylase (EC 2.4.1.211) in being active toward L-rhamnose and inactive toward N-acetyl hexosamine derivatives.

Swiss-Prot proteins (1 in 1 organisms):
- Lachnoclostridium phytofermentans (strain ATCC 700394 / DSM 18823 / ISDg) (Clostridium phytofermentans): Cphy_1920 (A9KHK4)
